T cell receptor

Organism: not recorded

Subunits
Uncharacterized protein (UniProt F1MC47)
Uncharacterized protein (UniProt G3MXJ1)

Regulation
[T cell receptor:T-cell surface glycoprotein CD3] activates (+) Tyrosine-protein kinase Lck
Antigen activates (+) [T cell receptor:T-cell surface glycoprotein CD3]
[T cell receptor:T-cell surface glycoprotein CD3] activates (+) Tyrosine-protein kinase ZAP-70
[T cell receptor:T-cell surface glycoprotein CD3] activates (+) Tyrosine-protein kinase Fyn without Mg